Glycine biosynthesis in Flavobacterium johnsoniae (strain ATCC 17061 / DSM 2064 / JCM 8514 / BCRC 14874 / CCUG 350202 / NBRC 14942 / NCIMB 11054 / UW101) (Cytophaga johnsonae)

Class: Amino-acid biosynthesis

Sub-pathway: glycine from L-serine
Step 1 of 1: Serine hydroxymethyltransferase, gene glyA (Fjoh_3410), UniProt A5FEF4, EC 2.1.2.1
  (6R)-5,10-methylene-5,6,7,8-tetrahydrofolate + glycine + H2O = (6S)-5,6,7,8-tetrahydrofolate + L-serine [RHEA:15481]
  Cofactors: pyridoxal 5'-phosphate
  Location: Cytoplasm
  Evidence for the pathway: by sequence model
